EC 3.2.1.135: neopullulanase (BRENDA) (part 2 of 2)
Reaction: hydrolysis of pullulan to panose (6-alpha-D-glucosylmaltose)

Lin, H.Y.; Chuang, H.H.; Lin, F.P. Biochemical characterization of engineered amylopullulanase from Thermoanaerobacter ethanolicus 39E-implicating the non-necessity of its 100 C-terminal amino acid residues (2008), Extremophiles, 12, 641-650.
Organisms: Thermoanaerobacter ethanolicus, Thermoanaerobacter ethanolicus 39E
Protein: TetApuM955 gene of 2.9 kb [Thermoanaerobacter ethanolicus, Thermoanaerobacter ethanolicus 39E]
Substrates and products: glycogen + H2O -> maltooligosaccharides (50 mM sodium acetate buffer, pH 6.0, 5 mM CaCl2, 80°C) [Thermoanaerobacter ethanolicus, Thermoanaerobacter ethanolicus 39E]; pullulan + H2O -> maltooligosaccharides (50 mM sodium acetate buffer, pH 6.0, 5 mM CaCl2, 75°C) [Thermoanaerobacter ethanolicus, Thermoanaerobacter ethanolicus 39E]; soluble and raw starch + H2O -> maltose + maltotriose + maltotetraose + maltopentaose + maltohexaose + maltoheptaose + ? (50 mM sodium acetate buffer, pH 6.0, 5 mM CaCl2, 80°C) [Thermoanaerobacter ethanolicus, Thermoanaerobacter ethanolicus 39E]; starch + H2O -> maltose + ? [Thermoanaerobacter ethanolicus, Thermoanaerobacter ethanolicus 39E]
KM: for pullulan (11.6 mg/ml, TetApuM955) [Thermoanaerobacter ethanolicus]; for pullulan (16.0 mg/ml, TetApuR855) [Thermoanaerobacter ethanolicus]; for starch (5.2 mg/ml, TetApuM955) [Thermoanaerobacter ethanolicus]; for starch (6.0 mg/ml, TetApuR855) [Thermoanaerobacter ethanolicus]
kcat: 298.3 s-1 for starch (TetApuM955) [Thermoanaerobacter ethanolicus]; 313.3 s-1 for starch (TetApuR855) [Thermoanaerobacter ethanolicus]; 828.3 s-1 for pullulan (TetApuM955) [Thermoanaerobacter ethanolicus]; 1010 s-1 for pullulan (TetApuR855) [Thermoanaerobacter ethanolicus]
Specific activity: 117400000000 micromol/min/mol enzyme, TetApuR855, soluble starch [Thermoanaerobacter ethanolicus]; 11750000000 micromol/min/mol enzyme, TetApuR855, raw starch [Thermoanaerobacter ethanolicus]; 11860000000 micromol/min/mol enzyme, TetApuM955, raw starch [Thermoanaerobacter ethanolicus]; 119400000000 micromol/min/mol enzyme, TetApuM955, soluble starch [Thermoanaerobacter ethanolicus]; 234200000000 micromol/min/mol enzyme, TetApuM955, pullulan [Thermoanaerobacter ethanolicus]; 243000000000 micromol/min/mol enzyme, TetApuR855, pullulan [Thermoanaerobacter ethanolicus]
Variants: R855 C-terminal truncated (100 amino acids) mutant R855 of full length TetApuM955, produced with trypsin-like proteolytic cleavage reaction [Thermoanaerobacter ethanolicus]
Subunits: x * 85000, SDS-PAGE [Thermoanaerobacter ethanolicus]; x * 107818, SDS-PAGE [Thermoanaerobacter ethanolicus]
Molecular weight: 85000 Da (theoretically calculated mass of truncated TetApuM855, corroborated by SDS-PAGE) [Thermoanaerobacter ethanolicus]; 107800 Da (calculated mass of matured full length enzmye TetAbuM955, corroborated by SDS-PAGE, 13 N-terminal amino acids (signal peptide) cleaved off proteolytically, DNA fragment 2882 bp) [Thermoanaerobacter ethanolicus]; 107818 Da (x * 107818, SDS-PAGE) [Thermoanaerobacter ethanolicus]
pH optimum: 6 (full length and truncated enzyme) [Thermoanaerobacter ethanolicus]
Temperature optimum: 75 °C (75-80°C optimal for full length and truncated enzyme) [Thermoanaerobacter ethanolicus]
Thermal stability: 80 °C (no temperature sensitivity difference between truncated and full length enzyme below and at 80°C) [Thermoanaerobacter ethanolicus]; 88 °C (onset of denaturation of full length TetApuM955) [Thermoanaerobacter ethanolicus]; 90 °C (onset of denaturation of truncated TetApuR885, it is more thermostable than full length TetApuM955 above 90°C) [Thermoanaerobacter ethanolicus]
Cloning: Escherichia coli NovaBlue and Rosetta (DE3) pLysS, cloning and expression host, respectively, with plasmid pET-20b(+), in LB broth, 37°C [Thermoanaerobacter ethanolicus]
Purification: BD TALON spin column for 6x His-tag protein affinity purification, simultaneous SDS-PAGE zymogram with 1% soluble starch [Thermoanaerobacter ethanolicus]
Names used: amylopullulanase [Thermoanaerobacter ethanolicus]; TetApuM955 (full length enzyme) [Thermoanaerobacter ethanolicus]; TetApuR855 (truncated enzyme) [Thermoanaerobacter ethanolicus]

Kim, J.H.; Sunako, M.; Ono, H.; Murooka, Y.; Fukusaki, E.; Yamashita, M. Characterization of the C-terminal truncated form of amylopullulanase from Lactobacillus plantarum L137 (2009), J. Biosci. Bioeng., 107, 124-129.
Organisms: Lactiplantibacillus plantarum, Lactiplantibacillus plantarum ATCC BAA-793
Protein: L137 [Lactiplantibacillus plantarum, Lactiplantibacillus plantarum ATCC BAA-793]
Substrates and products: amylose + H2O -> maltotriose + maltotetraose + maltopentaose (61% larger oligosaccharides than maltoocataose after 60 min of C-terminal truncated enzyme ApuADELTA activity compared to 92.6% of full length enzyme activity; product: no glucose, nor maltose) [Lactiplantibacillus plantarum, Lactiplantibacillus plantarum ATCC BAA-793]; pullulan + H2O -> maltotriose + maltopentaose + maltohexaose + maltoheptaose (no larger oligosaccharides than maltoocataose after 5 min of C-terminal truncated enzyme ApuADELTA activity compared to 95.5% of ApuA activity; product: no glucose, nor maltose) [Lactiplantibacillus plantarum, Lactiplantibacillus plantarum ATCC BAA-793]; soluble starch + H2O -> maltotriose + maltotetraose (product: no glucose, nor maltose) [Lactiplantibacillus plantarum, Lactiplantibacillus plantarum ATCC BAA-793]
Metals and ions: CaCl2 (1 mM C-terminal truncated enzyme ApuADELTA: amylase activity: 105%, pullulanase activity: 94%) [Lactiplantibacillus plantarum]; CaCl2 (1 mM full length enzyme: amylase activity: 111%, pullulanase activity: 101%) [Lactiplantibacillus plantarum]; CoCl2 (1 mM C-terminal truncated enzyme ApuADELTA: amylase activity: 128%, pullulanase activity: 130%) [Lactiplantibacillus plantarum]; CoCl2 (1 mM full length enzyme: amylase activity: 150%, pullulanase activity: 140%) [Lactiplantibacillus plantarum]; KCl (50 mM C-terminal truncated enzyme ApuADELTA: amylase activity: 106%, pullulanase activity: 93%) [Lactiplantibacillus plantarum]; KCl (50 mM full length enzyme: amylase activity: 112%, pullulanase activity: 99%) [Lactiplantibacillus plantarum]; MnCl2 (1 mM C-terminal truncated enzyme ApuADELTA: amylase activity: 109%, pullulanase activity: 121%) [Lactiplantibacillus plantarum]; MnCl2 (1 mM full length enzyme: amylase activity: 133%, pullulanase activity: 133%) [Lactiplantibacillus plantarum]; NaCl (50 mM C-terminal truncated enzyme ApuADELTA: amylase activity: 103%, pullulanase activity: 94%) [Lactiplantibacillus plantarum]; NaCl (50 mM full length enzyme: amylase activity: 107%, pullulanase activity: 95%) [Lactiplantibacillus plantarum]; NiCl2 (1 mM C-terminal truncated enzyme ApuADELTA: amylase activity: 87%, pullulanase activity: 100%) [Lactiplantibacillus plantarum]; NiCl2 (1 mM full length enzyme: amylase activity: 116%, pullulanase activity: 112%) [Lactiplantibacillus plantarum]
Inhibitors (-): alpha-cyclodextrin (moderate inhibition by 10 mM, 30°C, 1 h) [Lactiplantibacillus plantarum]; gamma-cyclodextrin (moderate inhibition by 10 mM, 30°C, 1 h) [Lactiplantibacillus plantarum]; Guanidine-HCl (inhibition of both enzyme variants at 1 M, 30°C, 1 h) [Lactiplantibacillus plantarum]; no inhibition by 10 mM EDTA and beta-cyclodextrin, 30°C, 1 h [Lactiplantibacillus plantarum]; N-bromosuccinimide (strong inhibition by 0.1 mM, 30°C, 1 h) [Lactiplantibacillus plantarum]; Urea (inhibition of both enzyme variants at 5 M, 30°C, 1 h) [Lactiplantibacillus plantarum]
KM: 2.6 g/l, amylose, full length enzyme, pH 4.5, 40°C [Lactiplantibacillus plantarum]; 2.6 g/l, pullulan, C-terminal truncated enzyme ApuADELTA, pH 4.5, 40°C [Lactiplantibacillus plantarum]; 3.3 g/l, amylose, C-terminal truncated enzyme ApuADELTA, pH 4.5, 40°C [Lactiplantibacillus plantarum]; 5.0 g/l, starch, C-terminal truncated enzyme ApuADELTA, pH 4.5, 40°C [Lactiplantibacillus plantarum]; 6.9 g/l, pullulan, full length enzyme, pH 4.5, 40°C [Lactiplantibacillus plantarum]; 7.7 g/l, starch, full length enzyme, pH 4.5, 40°C [Lactiplantibacillus plantarum]
Specific activity: 0.00000431 µmol/min/mg (full length enzyme) [Lactiplantibacillus plantarum]; 0.00000596 µmol/min/mg (C-terminal truncated enzyme ApuADELTA) [Lactiplantibacillus plantarum]
Variants: C-terminal truncated ApuA produced with Escherichia coli plasmid, and transformed into Lactobacillus plantarum [Lactiplantibacillus plantarum]
pH optimum: 4 (full length enzyme and C-terminal truncated enzyme ApuADELTA with optimum at pH 4-4.5, 0.1 M buffers pH 2.5-4: glycine-HCl, pH 3.5-6: acetate, pH 6-8: phosphate, substrate: soluble starch) [Lactiplantibacillus plantarum]
pH range: 2-7 (40°C, 0.1 M buffers pH 2.5-4: glycine-HCl, pH 3.5-6: acetate, pH 6-8: phosphate, substrate: soluble starch) [Lactiplantibacillus plantarum]
Temperature optimum: 40 °C (40°C and 45°C with about 100% activity for full length enzyme and C-terminal truncated enzyme ApuADELTA, pH 4, starch as substrate) [Lactiplantibacillus plantarum]
Temperature range: 20-60 °C (C-terminal truncated enzyme ApuADELTA with only slightly higher activities than full length enzyme, especially at higher than optimal temperatures, about 100% activity at 40-45°C, 60-90% activity at 20-35°C and 50°C, 20-40% activity at 55-60°C, 0.1 M sodium acetate butter, pH 4.5, starch as substrate) [Lactiplantibacillus plantarum]
pH stability: 2-8 (C-terminal truncated enzyme ApuADELTA, pre-incubation for 1 h, 40°C, 0.1 M buffers pH 2.5-8, 90-100% activity from pH 2.5-6.6, about 80% activity at pH 7, about 60% at pH 7.5, about 30% activity at pH 8) [Lactiplantibacillus plantarum]; 2-8 (full length enzyme slightly less stable than C-terminal truncated enzyme ApuADELTA, pre-incubation for 1 h, 40°C, 0.1 M buffers pH 2.5-8, 90-100% activity from pH 2.5-6, about 80% activity at pH 6.5, about 50% at pH 7, between 20-30% activity at pH 7.5 and 8) [Lactiplantibacillus plantarum]
Thermal stability: 20-60 °C (C-terminal truncated enzyme ApuADELTA, 100% activity at 20-30°C, 50% at 45°C, pre-incubation at given temperatures for 1 h, pH 4.5, residual activity measured at 40°C, starch as substrate) [Lactiplantibacillus plantarum]; 20-60 °C (full length enzyme, 100% activity at 20-30°C, 50% activity at 41°C, pre-incubation at given temperatures for 1 h, pH 4.5, residual activity measured at 40°C, starch as substrate) [Lactiplantibacillus plantarum]
Cloning: NCL21 with plasmid pRN-PulSa, pRN-Puldelta3 [Lactiplantibacillus plantarum]
Purification: supernatant ultrafiltrated, DEAE Sepharose CLl-4B, Superose 6 [Lactiplantibacillus plantarum]
Names used: amylopullalanase [Lactiplantibacillus plantarum]; ApuA (full length enzyme) [Lactiplantibacillus plantarum]; ApuADELTA (C-terminal truncated enzyme) [Lactiplantibacillus plantarum]

Zareian, S.; Khajeh, K.; Ranjbar, B.; Dabirmanesh, B.; Ghollasi, M.; Mollania, N. Purification and characterization of a novel amylopullulanase that converts pullulan to glucose, maltose, and maltotriose and starch to glucose and maltose (2010), Enzyme Microb. Technol., 46, 57-63.
Organisms: Geobacillus stearothermophilus, Geobacillus stearothermophilus L14
Substrates and products: maltoheptaose + H2O -> ? [Geobacillus stearothermophilus, Geobacillus stearothermophilus L14]; maltohexaose + H2O -> ? [Geobacillus stearothermophilus, Geobacillus stearothermophilus L14]; maltopentaose + H2O -> ? [Geobacillus stearothermophilus, Geobacillus stearothermophilus L14]; maltotetraose + H2O -> ? [Geobacillus stearothermophilus, Geobacillus stearothermophilus L14]; maltotriose + H2O -> ? [Geobacillus stearothermophilus]; the enzyme is unable to degrade alpha-cyclodextrin and panose [Geobacillus stearothermophilus, Geobacillus stearothermophilus L14]; pullulan + H2O -> D-glucose + maltose + maltotriose (the enzyme attacks both alpha-D-(1->4) and alpha-D-(1->6) glycosidic linkages) [Geobacillus stearothermophilus]; soluble starch + H2O -> D-glucose + maltose [Geobacillus stearothermophilus]
Metals and ions: Ca2+ (5 mM Ca2+ increases the stability of the enzyme) [Geobacillus stearothermophilus]
kcat: 62000 s-1 for pullulan [Geobacillus stearothermophilus]; 111000 s-1 for soluble starch [Geobacillus stearothermophilus]
Subunits: monomer (1 * 100000, SDS-PAGE) [Geobacillus stearothermophilus]
Molecular weight: 100000 Da (1 * 100000, SDS-PAGE) [Geobacillus stearothermophilus]
pH optimum: 5.5 [Geobacillus stearothermophilus]
pH range: 5-7 [Geobacillus stearothermophilus]
Temperature optimum: 65 °C [Geobacillus stearothermophilus]
Thermal stability: 60-70 °C (the irreversible thermoinactivation of the enzyme is recorded in 50 mM sodium acetate, pH 5.5 at 60, 70 and 80°C. Pullulanase retains 85% of its activity after 50 min of incubation at 60°C, its residual activities at 70 and 80°C after 50 min are 70 and 15%, respectively) [Geobacillus stearothermophilus]
Stability: 2 mM EDTA and 2 mM phytic acid decreases the stability of the enzyme [Geobacillus stearothermophilus]
Purification: ammonium sulfate precipitation, DEAE-Sepharose column chromatography, and Sephadex G-100 gel filtration [Geobacillus stearothermophilus]
Names used: amylopullulanase [Geobacillus stearothermophilus]

Majzlova, K.; Pukajova, Z.; Jane?ek, S. Tracing the evolution of the alpha-amylase subfamily GH13_36 covering the amylolytic enzymes intermediate between oligo-1,6-glucosidases and neopullulanases (2013), Carbohydr. Res., 367, 48-57.
Organisms: Geobacillus stearothermophilus
Protein: nplT (P38940)
Substrates and products: the enzyme catalyzes the hydrolysis of alpha-1,4- and alpha-1,6-glucosidic linkages (of pullulan) of transglycosylations to form both alpha-1,4- and alpha-1,6-glucosidic bonds; products: (not stated)
Function: evolution analysis and verification of neopullulanases belonging to the alpha-amylase family GH13, subfamily GH13_20, but also subfamily GH13_36, an intermediary group, which is defined using the sequence of the fifth conserved sequence region (CSR) as a selection marker. Evolutionary relationships and tree, and conserved sequence regions of GH13 subfamilies, detailed overview. The GH13_20 neopullulanase from Bacillus stearothermophilus in complex with maltotetraose is a representative of the neopullulanase subfamily. One of the most clear sequence signatures of true members of the neopullulanase subfamily subfamily GH13_20 is the stretch VANE succeeding the catalytic nucleophile in the CSR II, although not every GH13_20 member has to possess this segment in its entirety. GH13_36 enzymes contain a histidine at the end of the CSR II (strand beta4) and a tryptophan (or at least an aromatic residue) two residues succeeding the catalytic proton donor in the CSR III (strand beta5)
Crystal structure: structure analysis and modeling of GH13_20 neopullulanase in complex with maltotetraose, PDB ID 1J0J

Park, W.J.; You, S.H.; Choi, H.A.; Chu, Y.J.; Kim, G.J. Over-expression of recombinant proteins with N-terminal His-tag via subcellular uneven distribution in Escherichia coli (2015), Acta Biochim. Biophys. Sin. (Shanghai), 47, 488-495 .
Organisms: Bacillus cereus
Protein: A0A1Y6AAA3
Cloning: expression in Escherichia coli. A poly-His-tag placed at N-terminal region can induce over-expression of recombinant protein via subcellular uneven distribution in vivo in the cytoplasm of Escherichia coli

Davaeifar, S.; Shariati, P.; Tabandeh, F.; Yakhchali, B. Isolation and identification of a new Bacillus cereus strain and characterization of its neopullulanase (2015), Appl. Food Biotechnol., 2, 39-45 .
Organisms: Bacillus cereus, Bacillus cereus SDK2
Substrates and products: pullulan + H2O -> panose + ? [Bacillus cereus, Bacillus cereus SDK2]
Metals and ions: Ca2+ (2 mM, 1.6fold activation) [Bacillus cereus]
Inhibitors (-): ammonium sulfate (0.5 M, 40% inhibition) [Bacillus cereus]; Cu2+ (0.2 mM, 86% inhibition) [Bacillus cereus]; EDTA (10 mM, 70% inhibition) [Bacillus cereus]; Fe2+ (0.2 mM, 21% inhibition) [Bacillus cereus]; Mg2+ (0.2 mM, 58% inhibition) [Bacillus cereus]; Ni2+ (0.2 mM, 29% inhibition) [Bacillus cereus]; SDS (1 mM, complete inhibition) [Bacillus cereus]; Urea (3 M, 60% inhibition) [Bacillus cereus]; Zn2+ (0.2 mM, 55% inhibition) [Bacillus cereus]
Specific activity: 13.43 µmol/min/mg (37°C, pH 7) [Bacillus cereus]
Localisation: extracellular [Bacillus cereus]
pH optimum: 7 [Bacillus cereus]
pH range: 6-9 (pH 6.0: about 60% of maximal activity, pH 9.0: about 50% of maximal activity) [Bacillus cereus]
Temperature optimum: 60 °C [Bacillus cereus]
Temperature range: 20-70 °C (20°C: about 45% of maximal activity, 70°C: about 65% of maximal activity) [Bacillus cereus]
Thermal stability: 60 °C [Bacillus cereus]
Application: biotechnology (thermostable debranching enzyme for biotechnology) [Bacillus cereus]

Jung, J.H.; An, Y.K.; Son, S.Y.; Jeong, S.Y.; Seo, D.H.; Kim, M.K.; Park, C.S. Characterization of a novel extracellular alpha-amylase from Ruminococcus bromii ATCC 27255 with neopullulanase-like activity (2019), Int. J. Biol. Macromol., 130, 605-614 .
Organisms: Ruminococcus bromii, Ruminococcus bromii ATCC 27255
Natural substrates and products: pullulan + H2O -> panose + ? (the enzyme may have a role to provide branched maltooligosaccharides to stimulate the growth of beneficial microorganisms in the human intestine) [Ruminococcus bromii]
Substrates and products: pullulan + H2O -> panose + ? (the enzyme is an alpha-amylase with neopullulanase-like activity) [Ruminococcus bromii]
KM: for pullulan (Km-value: 15.4 mg/ml, 45°C, pH 5.0) [Ruminococcus bromii]
kcat: 297 s-1 for pullulan (45°C, pH 5.0) [Ruminococcus bromii]
kcat/KM: 19.3 mM-1 s-1 for pullulan (45°C, pH 5.0) [Ruminococcus bromii]
Specific activity: 72.5 µmol/min/mg (45°C, pH 5.0) [Ruminococcus bromii]
Function: physiological function (the enzyme may have a role to provide branched maltooligosaccharides to stimulate the growth of beneficial microorganisms in the human intestine) [Ruminococcus bromii]
Localisation: extracellular [Ruminococcus bromii]
Cloning: expression in Escherichia coli BL21 (DE3) [Ruminococcus bromii]
Names used: Rbamy5 [Ruminococcus bromii]

Heravi, K.M.; Watzlawick, H.; Altenbuchner, J. Development of an anhydrotetracycline-inducible expression system for expression of a neopullulanase in B. subtilis (2015), Plasmid, 82, 35-42 .
Organisms: unidentified
Cloning: development of an an hydrotetracycline-inducible expression system for expression of a neopullulanase in Bacillus subtilis
Names used: Amo105

Ece, S.; Evran, S.; Janda, J.O.; Merkl, R.; Sterner, R. Improving thermal and detergent stability of Bacillus stearothermophilus neopullulanase by rational enzyme design (2015), Protein Eng. Des. Sel., 28, 147-151 .
Organisms: Geobacillus stearothermophilus
Protein: nplT (P38940)
Variants: A416I t1/2 of mutant enzyme at 70°C is 17 min, compared to 15 min for wild-type enzyme. Mutation does not compromise the catalytic activity; A566L t1/2 of mutant enzyme at 70°C is 27 min, compared to 15 min for wild-type enzyme. Mutation does not compromise the catalytic activity; D46E t1/2 of mutant enzyme at 70°C is 100 min, compared to 15 min for wild-type enzyme. Mutation does not compromise the catalytic activity; N413Q t1/2 of mutant enzyme at 70°C is 32 min, compared to 15 min for wild-type enzyme. Mutation does not compromise the catalytic activity; S407T t1/2 of mutant enzyme at 70°C is 66 min, compared to 15 min for wild-type enzyme. Mutation does not compromise the catalytic activity; V239L t1/2 of mutant enzyme at 70°C is 103 min, compared to 15 min for wild-type enzyme. Mutation does not compromise the catalytic activity; V374I t1/2 of mutant enzyme at 70°C is 14 min, compared to 15 min for wild-type enzyme. Mutation does not compromise the catalytic activity; V404L t1/2 of mutant enzyme at 70°C is 191 min, compared to 15 min for wild-type enzyme. Mutation does not compromise the catalytic activity; V533L t1/2 of mutant enzyme at 70°C is 8 min, compared to 15 min for wild-type enzyme. Mutation does not compromise the catalytic activity
Cloning: expression in Escherichia coli CodonPlus BL21 (DE3)
Application: industry potentially valuable enzyme for starch and detergent industries
Names used: bsNpl
Temperature Stability [°C]: 70 t1/2: 15 min (wild-type enzyme), 100 min (mutant enzyme D46E), 103 min (mutant enzyme V239L), 14 min (mutant enzyme V374I), 191 min (mutant enzyme V404L), 66 min (mutant enzyme S407T), 32 min (mutant enzyme N413Q), 17 min (mutant enzyme A416I), 8 min (mutant enzyme V533L), 27 min (mutant enzyme A566L)